MICA (MHC class I polypeptide-related sequence A)
Signalling relations curated in SPIKE. Organism: Homo sapiens.

- Upstream: MIR520B inhibits (-) MICA. Luciferase activity assay [Yadav 2009, PMID 19109132]
- Interacts with: KLRC4 (Y2H) [PMID 17145710]